# chemokine-like protein TAFA4
KEGG ortholog K25544
Symbol: TAFA4, FAM19A4

## Genes in model organisms
* Homo sapiens (human): TAFA4
